# LBD

Organism: Homo sapiens
Source: PhosphoSitePlus disease-associated sites

Proteins with increased modification (1):
- DPYSL2 (dihydropyrimidinase like 2): T514-p increased; PMID 27609071

Proteins with decreased modification (1):
- GSK3B (glycogen synthase kinase 3 beta): Y216-p decreased (Parkinson's disease dementia); PMID 27609071
